Possible Homo sapiens genes, matched automatically to the figure's text: OFC1, CFP, ACACA, BMS1, ACACB, AIC, SLC25A3, CORD1, SARDH, SDHB, SORD, SDS, NTS

Caption: Diagram of endoreceptor signaling. Endoreceptor signals are sensed by endoreceptors located at the ends of peripheral sensory nerves that originate primarily from peripheral organs. The spinal and vagus nerves are the two main upload pathways that carry these signals to the brain. In the spinal pathway, somatosensory neurons in the DRG project signals to the brain via the SDH, primarily transmitting somatosensory signals such as temperature changes, tissue damage and pain sensations in the skin, muscles and bones. The vagus nerve, on the other hand, transmits mechanical and chemical signals from internal organs via the JG and NG
Paper: Targeting skeletal interoception: a novel mechanistic insight into intervertebral disc degeneration and pain management. Houcheng Zhu, et al. J Orthop Surg Res. 2025;20(NA). PMC11823264, F1
Pathway figure: Diagram of endoreceptor signaling
